Organism: Homo sapiens

Regulation collected from pathway and interaction resources:
- CSNK1E (Casein kinase I isoform epsilon) acts on [this gene product] [ACSN, NetworKIN, PhosphoPoint, PhosphoSite; PMID 11980723, 15121840, 16511445, 21233202, 7641885, 17570479, 9630228]
- MAPK8 (Mitogen-activated protein kinase 8) inhibits [this gene product] [ACSN, ELM, HINT, KEGG, SIGNOR; PMID 10978313, 11274345, 16648474, 23047924, 9374467, 17875713, 14517246]
- CSNK1A1 (Casein kinase I isoform alpha) inhibits [this gene product] [ACSN, HPRD, HPRD-phos, PhosphoPoint, PhosphoSite, SIGNOR, Wang, iPTMnet, phosphoELM; PMID 11980723, 15121840, 16511445, 21233202, 7641885, 9630228]
- CSNK1D (Casein kinase I isoform delta) acts on [this gene product] [ACSN, PhosphoNetworks, PhosphoPoint, PhosphoSite; PMID 11980723, 15121840, 16511445, 21233202, 7641885, 9630228]
- CSNK1G1 (Casein kinase I isoform gamma-1) acts on [this gene product] [ACSN, PhosphoNetworks, PhosphoPoint, PhosphoSite; PMID 11980723, 15121840, 16511445, 21233202, 7641885, 9630228]
- CSNK1G2 (Casein kinase I isoform gamma-2) acts on [this gene product] [ACSN, HPRD, PhosphoPoint, PhosphoSite, phosphoELM; PMID 11980723, 15121840, 16511445, 21233202, 7641885, 9630228]
- CSNK1G3 (Casein kinase I isoform gamma-3) acts on [this gene product] [ACSN, PhosphoPoint, PhosphoSite; PMID 11980723, 15121840, 16511445, 21233202, 7641885, 9630228]
- MAPK9 (Mitogen-activated protein kinase 9) inhibits (majority of sources) or activates [this gene product] [ACSN, ELM, HPRD, HPRD-phos, PhosphoNetworks, PhosphoPoint, PhosphoSite, SIGNOR, Wang, iPTMnet, phosphoELM; PMID 10978313, 11274345, 16648474, 23047924, 9374467, 14517246]
- PPP3CA (Protein phosphatase 3 catalytic subunit alpha) activates [this gene product] [ELM, KEGG, KEGG-MEDICUS, SIGNOR, SPIKE, Wang; PMID 10860980, 11509611, 16407284, 21880741, 12594826]
- MAPK10 (Mitogen-activated protein kinase 10) acts on [this gene product] [ACSN, NetworKIN; PMID 10978313, 11274345, 16648474, 17570479]
- PPP3R1 (Calcineurin subunit B type 1) activates [this gene product] [ELM, KEGG-MEDICUS, Wang; PMID 10860980, 11509611, 16407284]
- CSNK1A1L (Casein kinase I isoform alpha-like) acts on [this gene product] [PhosphoPoint, PhosphoSite; PMID 9630228]
- GSK3B (Glycogen synthase kinase-3 beta) inhibits [this gene product] [NetworKIN, Wang; PMID 17570479]
- MAP3K1 (Mitogen-activated protein kinase kinase kinase 1) inhibits [this gene product] [NCI-PID, Wang; PMID 9630228]
- PPP3CA+PPP3R1 complex activates [this gene product] [KEGG-MEDICUS, SIGNOR; PMID 21880741]
- PPP3CB (Serine/threonine-protein phosphatase 2B catalytic subunit beta isoform) activates [this gene product] [KEGG-MEDICUS, SPIKE, Wang; PMID 12594826]
- PRKACA (cAMP-dependent protein kinase catalytic subunit alpha) activates [this gene product] [ACSN, PhosphoNetworks, Wang; PMID 10611249]
- Signalling regulators without a cited paper, each activates [this gene product]: AKT1, CDK4, RPS6KB1, TNNI3K [PhosphoNetworks, Wang]; BTK, CALM1, CALM2, CALM3, CHP1, CHP2, FOXM1, PRKCZ, RIPK3 [Wang]; PPP3CA+PPP3R2, PPP3CB+PPP3R1, PPP3CB+PPP3R2, PPP3CC+PPP3R1, PPP3CC+PPP3R2 [KEGG-MEDICUS]; PPP3CC, PPP3R2 [KEGG-MEDICUS, Wang]
- Signalling regulators without a cited paper, each acts on [this gene product]: TTBK1, TTBK2, VRK1, VRK2, VRK3 [HPRD, PhosphoSite, phosphoELM]
- AR (Androgen receptor) regulates transcription of [this gene product] [HTRIdb; PMID 20610535]
- ESR1 (Estrogen receptor) regulates transcription of [this gene product] [HTRIdb; PMID 18414489]
- FOXM1 (Forkhead box protein M1) induces transcription of [this gene product] [ExTRI, NTNU.Curated; PMID 17366632]
- FOXP3 (Forkhead box protein P3) regulates transcription of [this gene product] [HTRIdb; PMID 20554955]
- STAT6 (Signal transducer and activator of transcription 6) regulates transcription of [this gene product] [PAZAR; PMID 21828071]
- hsa-miR-185 targets the mRNA of [this gene product] [miRTarBase; PMID 24014023, 25767890]
- hsa-miR-23b-3p targets the mRNA of [this gene product] [miRTarBase; PMID 33840258]
- Phosphorylation at Ser163 by MAPK9 [HPRD, KEA, PhosphoNetworks, PhosphoSite, SIGNOR, phosphoELM; PMID 9374467]
- Phosphorylation at Ser165 by MAPK9 [HPRD, KEA, PhosphoSite, SIGNOR, phosphoELM; PMID 9374467]; CSNK1A1 [PhosphoSite]
- Phosphorylation at Ser177 by CSNK1A1 [PhosphoSite]
- Phosphorylation at Ser180 by CSNK1A1 [PhosphoSite]
- Phosphorylation at Ser181 by CSNK1A1 [PhosphoSite]
- Phosphorylation at Ser184 by CSNK1A1 [PhosphoSite]
- Phosphorylation at Ser186 by CSNK1A1 [PhosphoSite]
- Phosphorylation at Thr204 by CSNK1A1 [HPRD, KEA, PhosphoSite, SIGNOR, phosphoELM; PMID 9630228]; CSNK1D [KEA; PMID 9630228]; CSNK1G1 [KEA; PMID 9630228]; CSNK1G2 [HPRD, KEA, PhosphoSite, phosphoELM; PMID 9630228]; CSNK1A1L [KEA; PMID 9630228]; CSNK1E [KEA; PMID 9630228]; CSNK1G3 [KEA; PMID 9630228]; TTBK2 [HPRD, PhosphoSite, phosphoELM]; TTBK1 [HPRD, PhosphoSite, phosphoELM]; VRK1 [HPRD, PhosphoSite, phosphoELM]; VRK2 [HPRD, PhosphoSite, phosphoELM]; VRK3 [HPRD, PhosphoSite, phosphoELM]
- Phosphorylation at Ser207 by CSNK1A1 [HPRD, KEA, PhosphoSite, SIGNOR, phosphoELM; PMID 9630228]; CSNK1D [KEA; PMID 9630228]; CSNK1G1 [KEA; PMID 9630228]; CSNK1G2 [HPRD, KEA, PhosphoSite, phosphoELM; PMID 9630228]; CSNK1A1L [KEA; PMID 9630228]; CSNK1E [KEA; PMID 9630228]; CSNK1G3 [KEA; PMID 9630228]; TTBK2 [HPRD, PhosphoSite, phosphoELM]; TTBK1 [HPRD, PhosphoSite, phosphoELM]; VRK1 [HPRD, PhosphoSite, phosphoELM]; VRK2 [HPRD, PhosphoSite, phosphoELM]; VRK3 [HPRD, PhosphoSite, phosphoELM]
- Phosphorylation at Thr210 by CSNK1E [KEA; PMID 17570479, 9630228]; CSNK1A1 [HPRD, KEA, PhosphoSite, SIGNOR, phosphoELM; PMID 9630228]; CSNK1D [KEA; PMID 9630228]; CSNK1G1 [KEA; PMID 9630228]; CSNK1G2 [HPRD, KEA, PhosphoSite, phosphoELM; PMID 9630228]; CSNK1A1L [KEA; PMID 9630228]; CSNK1G3 [KEA; PMID 9630228]; TTBK2 [HPRD, PhosphoSite, phosphoELM]; TTBK1 [HPRD, PhosphoSite, phosphoELM]; VRK1 [HPRD, PhosphoSite, phosphoELM]; VRK2 [HPRD, PhosphoSite, phosphoELM]; VRK3 [HPRD, PhosphoSite, phosphoELM]
- Phosphorylation at Ser211 by CSNK1A1 [HPRD, KEA, PhosphoSite, SIGNOR, phosphoELM; PMID 9630228]; CSNK1D [KEA; PMID 9630228]; CSNK1G1 [KEA; PMID 9630228]; CSNK1G2 [HPRD, KEA, PhosphoSite, phosphoELM; PMID 9630228]; CSNK1A1L [KEA; PMID 9630228]; CSNK1E [KEA; PMID 9630228]; CSNK1G3 [KEA; PMID 9630228]; TTBK2 [HPRD, PhosphoSite, phosphoELM]; TTBK1 [HPRD, PhosphoSite, phosphoELM]; VRK1 [HPRD, PhosphoSite, phosphoELM]; VRK2 [HPRD, PhosphoSite, phosphoELM]; VRK3 [HPRD, PhosphoSite, phosphoELM]
- Phosphorylation at Ser215 by CSNK1A1 [HPRD, KEA, PhosphoSite, SIGNOR, phosphoELM; PMID 9630228]; CSNK1D [KEA; PMID 9630228]; CSNK1G1 [KEA; PMID 9630228]; CSNK1G2 [HPRD, KEA, PhosphoSite, phosphoELM; PMID 9630228]; CSNK1A1L [KEA; PMID 9630228]; CSNK1E [KEA; PMID 9630228]; CSNK1G3 [KEA; PMID 9630228]; TTBK2 [HPRD, PhosphoSite, phosphoELM]; TTBK1 [HPRD, PhosphoSite, phosphoELM]; VRK1 [HPRD, PhosphoSite, phosphoELM]; VRK2 [HPRD, PhosphoSite, phosphoELM]; VRK3 [HPRD, PhosphoSite, phosphoELM]
- Binding partners, no direction known: FOS [HPRD, Wang; PMID 9121455]

Intercellular roles and location: intracellular
NetPath pathways: B cell receptor (BCR)

Target: NFATC3
Identifier: Q12968
Protein name: Nuclear factor of activated T-cells, cytoplasmic 3